Pathway: fatty acid beta-oxidation
Organism: Escherichia coli O8 (strain IAI1)

Class: Lipid metabolism

Member: Fatty acid oxidation complex subunit alpha, gene fadB (ECIAI1_4039), UniProt B7M649, EC 4.2.1.17, 5.1.2.3, 5.3.3.8, 1.1.1.35
  a (3S)-3-hydroxyacyl-CoA + NAD(+) = a 3-oxoacyl-CoA + NADH + H(+) [RHEA:22432]
  a (3S)-3-hydroxyacyl-CoA = a (2E)-enoyl-CoA + H2O [RHEA:16105]
  a 4-saturated-(3S)-3-hydroxyacyl-CoA = a (3E)-enoyl-CoA + H2O [RHEA:20724]
  (3S)-3-hydroxybutanoyl-CoA = (3R)-3-hydroxybutanoyl-CoA [RHEA:21760]
  a (3Z)-enoyl-CoA = a 4-saturated (2E)-enoyl-CoA [RHEA:45900]
  a (3E)-enoyl-CoA = a 4-saturated (2E)-enoyl-CoA [RHEA:45228]
  Evidence for the pathway: by sequence model
Member: 3-ketoacyl-CoA thiolase, gene fadI (ECIAI1_2419), UniProt B7M6M3, EC 2.3.1.16
  an acyl-CoA + acetyl-CoA = a 3-oxoacyl-CoA + CoA [RHEA:21564]
  Location: Cytoplasm
  Evidence for the pathway: by sequence model
Member: Fatty acid oxidation complex subunit alpha, gene fadJ (ECIAI1_2418), UniProt B7M6M2, EC 4.2.1.17, 5.1.2.3, 1.1.1.35
  a (3S)-3-hydroxyacyl-CoA = a (2E)-enoyl-CoA + H2O [RHEA:16105]
  a 4-saturated-(3S)-3-hydroxyacyl-CoA = a (3E)-enoyl-CoA + H2O [RHEA:20724]
  a (3S)-3-hydroxyacyl-CoA + NAD(+) = a 3-oxoacyl-CoA + NADH + H(+) [RHEA:22432]
  (3S)-3-hydroxybutanoyl-CoA = (3R)-3-hydroxybutanoyl-CoA [RHEA:21760]
  Location: Cytoplasm
  Function: Catalyzes the formation of a hydroxyacyl-CoA by addition of water on enoyl-CoA. Also exhibits 3-hydroxyacyl-CoA epimerase and 3-hydroxyacyl-CoA dehydrogenase activities.
  Evidence for the pathway: by sequence model
